MNXR168379: reaction in the MetaNetX namespace

Reaction: 1'-[1,2-di-(9Z,12Z-octadecadienoyl)-sn-glycero-3-phospho]-3'-[1-(9Z,12Z-octadecadienoyl)-sn-glycero-3-phospho]-glycerol (MNXM47066) + (9Z,12Z)-octadecadienoyl-CoA (MNXM735506) = 1',3'-bis-[1,2-di-(9Z,12Z-octadecadienoyl)-sn-glycero-3-phospho]-glycerol (MNXM47092) + CoA (MNXM727276)
Mass and charge balanced.
Compounds:
- 1'-[1,2-di-(9Z,12Z-octadecadienoyl)-sn-glycero-3-phospho]-3'-[1-(9Z,12Z-octadecadienoyl)-sn-glycero-3-phospho]-glycerol (MNXM47066; chebi:83580), C63H110O16P2, charge -2, SMILES CCCCC/C=C\C/C=C\CCCCCCCC(=O)OC[C@@H](O)COP(=O)([O-])OCC(O)COP(=O)([O-])OC[C@@H](COC(=O)CCCCCCC/C=C\C/C=C\CCCCC)OC(=O)CCCCCCC/C=C\C/C=C\CCCCC
- (9Z,12Z)-octadecadienoyl-CoA (MNXM735506; chebi:57383), C39H62N7O17P3S, charge -4, SMILES CCCCC/C=C\C/C=C\CCCCCCCC(=O)SCCNC(=O)CCNC(=O)[C@H](O)C(C)(C)COP(=O)([O-])OP(=O)([O-])OC[C@H]1O[C@@H](N2C=NC3=C2N=CN=C3N)[C@H](O)[C@@H]1OP(=O)([O-])[O-]
- 1',3'-bis-[1,2-di-(9Z,12Z-octadecadienoyl)-sn-glycero-3-phospho]-glycerol (MNXM47092; chebi:83581), C81H140O17P2, charge -2, SMILES CCCCC/C=C\C/C=C\CCCCCCCC(=O)OC[C@H](COP(=O)([O-])OCC(O)COP(=O)([O-])OC[C@@H](COC(=O)CCCCCCC/C=C\C/C=C\CCCCC)OC(=O)CCCCCCC/C=C\C/C=C\CCCCC)OC(=O)CCCCCCC/C=C\C/C=C\CCCCC
- CoA (MNXM727276; chebi:57287), C21H32N7O16P3S, charge -4, SMILES CC(C)(COP(=O)([O-])OP(=O)([O-])OC[C@H]1O[C@@H](N2C=NC3=C2N=CN=C3N)[C@H](O)[C@@H]1OP(=O)([O-])[O-])[C@@H](O)C(=O)NCCC(=O)NCCS

The same reaction in each source database:
- Rhea 43672: 1'-[1,2-di-(9Z,12Z-octadecadienoyl)-sn-glycero-3-phospho]-3'-[1-(9Z,12Z-octadecadienoyl)-sn-glycero-3-phospho]-glycerol + (9Z,12Z)-octadecadienoyl-CoA = 1',3'-bis-[1,2-di-(9Z,12Z-octadecadienoyl)-sn-glycero-3-phospho]-glycerol + CoA
